EC 2.4.1.B1: loliose synthase (BRENDA)
Reaction: UDP-galactose + Sucrose = UDP + loliose
Class: Transferases > Glycosyltransferases > Hexosyltransferases
Synonyms: UDP-Gal:Suc 3-galactosyltransferase

Amiard, V.; Morvan-Bertrand, A.; Billard, J.P.; Huault, C.; Keller, F.; Prud'homme, M.P. Fructans, but not the sucrosyl-galactosides, raffinose and loliose, are affected by drought stress in perennial ryegrass (2003), Plant Physiol., 132, 2218-2229.
Organisms: Lolium perenne
Protein: L. cv. Bravo
Substrates and products: UDP-galactose + sucrose -> UDP + loliose
Source tissue: leaf (sheath, activity does not show any significant change during drough stress)
pH optimum: 7.5-8.5
Names used: UDP-Gal:Suc 3-galactosyltransferase